Activation, LXR leads to Increased, Expression of LXR activated genes
Key event relationship 3103, AOP-Wiki
Upstream event: Activation, LXR
Downstream event: Increased, Expression of LXR activated genes

Taxa (evidence): human (moderate), Mus musculus (moderate)
Life stages: Adult (high), Juvenile (moderate)
Sex: Unspecific (moderate)

Part of:
- Liver X Receptor (LXR) activation leads to liver steatosis (AOP 518)

Description:
Activation of Liver X receptor (LXR) gene expression has been shown to lead to increased gene expression and protein levels of loci associated with fatty acid synthesis, including Sterol regulatory element-binding protein (SRBEP), Fas cell surface death receptor (FAS), stearoyl-CoA desaturase 1 (SCD1), and Carbohydrate response element binding protein (CHREBP). Elevation of these molecular components increase the rate of fatty acid synthesis.

Evidence collection:
This KER was identified as part of an Environmental Protection Agency effort to represent putative AOPs from peer-reviewed literature which were heretofore unrepresented in the AOP-Wiki. Support for this KER is referenced in publications cited in the originating work of Landesmann et al. (2012) and Negi et al. (2021).

Biological plausibility:
The biological plausibility linking increased LXR expression to expression of genes associated with fatty acid synthesis is moderate. Gene expression studies in mammalian systems have linked activation of LXR to increased gene expression and protein levels of Sterol regulatory element-binding protein (SRBEP), Fas cell surface death receptor (FAS), stearoyl-CoA desaturase 1 (SCD1), and Carbohydrate response element binding protein (CHREBP), associated with fatty acid synthesis.

Empirical evidence:
Species | Duration | Dose | Activation LXR? | Upregulation LXR activated genes? | Summary | Citation
Human (Homo sapiens), lab mice (Mus musculus) | Up to 7 days | 1 μM, 5 μM, and 10 uM T0901317, T0314407 (LXR agonists) for HEK293 cells, 5, 50 mg/kg bdwt T0901317 for mice | Yes | Yes | Increased LXR gene expression vs control in HEK293 cells and C57BL/6 mice, with correlated increases in CYP7A1, SCD-1, and SREBP-1 gene expression in a dose-dependent manner. | Schultz et al. (2000)
Human (Homo sapiens), lab rat (Rattus norvegicus) | 96 hours | 0.3, 3, 30 nm Insulin plus 2 uM GW3965 (LXR agonist) | Yes | Yes | Increased LXR gene expression vs control in human and rat cells, with correlated increases in SREBP-1c, FASN, SCD1 in a dose-dependent manner. | Kotokorpi et al. (2007)

Taxonomic applicability:
Life Stage: Older individuals are more likely to manifest this adverse outcome pathway (adults > juveniles) due to increased opportunity to upregulate gene expression.
Sex: Applies to both males and females.
Taxonomic: Appears to be present broadly in vertebrates, with most representative studies in mammals (humans, lab mice, lab rats).

References:
Kotokorpi, P., Ellis, E., Parini, P., Nilsson, L.-M., Strom, S., Steffensen, K.R., Gustafsson, J.-A., and Mode, A. 2007. Physiological Differences between Human and Rat Primary Hepatocytes in Response to Liver X Receptor Activation by 3-[3-[N-(2-Chloro-3-trifluoromethylbenzyl)-(2,2-diphenylethyl)amino]propyloxy]phenylacetic Acid Hydrochloride (GW3965). Molecular Pharmacology 72(4): 947-955.
Landesmann, B., Goumenou, M., Munn, S., and Whelan, M. 2012. Description of Prototype Modes-of-Action Related to Repeated Dose Toxicity. European Commission Report EUR 25631, 49 pages. https://op.europa.eu/en/publication-detail/-/publication/d2b09726-8267-42de-8093-8c8981201d65/language-en
Negi, C.K., Bajard, L., Kohoutek, J., and Blaha, L. 2021. An adverse outcome pathway based in vitro characterization of novel flame retardants-induced hepatic steatosis. Environmental Pollution 289: 117855.
Schultz, J.R., Tu, H., Luk, A., Repa, J.J., Medina, J.C., Li, L., Schwendner, S., Wang, S., Thoolen, M., Mangelsdorf, D.J., Lustig, K.D., and Shan, B. 2000. Role of LXRs in control of lipogenesis. Genes and Development 14:2831–2838.